EC 1.3.1.111: geranylgeranyl-bacteriochlorophyllide a reductase (BRENDA)
Reaction: bacteriochlorophyll a + 3 NADP+ = geranylgeranyl bacteriochlorophyllide a + 3 NADPH + 3 H+
Class: Oxidoreductases > Acting on the CH-CH group of donors > With NAD+ or NADP+ as acceptor
Synonyms: BchP, geranylgeranyl-bacteriochlorophyll reductase, geranylgeranyl-bacteriopheophytin reductase, GG-Bphe reductase

Protein:
- bchP (Q8KAB0) (gene CT2256); Chlorobaculum tepidum, Chlorobaculum tepidum WT2321 [Harada 2008]
- bchP (Q936J5) (bchP (Q936J5): gene bchP); Rhodospirillum rubrum [Addlesee 2002]
- bchP (Q9Z5D4) (bchP (Q9Z5D4): gene bchP); Cereibacter sphaeroides [Addlesee 1999, Addlesee 2002]
- bchP (Q9Z5D4) (gene bchP); Rhodobacter capsulatus, Rhodobacter capsulatus SB1003, Cereibacter sphaeroides, Cereibacter sphaeroides NCIB 8253 [Bollivar 1994, Addlesee 1996]
- chlP (Q55087) (gene chlP; gene chlP); Synechocystis sp. [Addlesee 1996]

Natural substrates and products:
- bacteriochlorophyll a + 3 NADP+ -> geranylgeranyl bacteriochlorophyllide a + 3 NADPH + 3 H+; Cereibacter sphaeroides, Rhodobacter capsulatus, Rhodobacter capsulatus SB1003, Synechocystis sp., Cereibacter sphaeroides NCIB 8253, Chlorobaculum tepidum, Chlorobaculum tepidum WT2321 [Addlesee 1999, Addlesee 2002, Bollivar 1994, Addlesee 1996, Harada 2008]
- bacteriopheophytin a + 3 NADP+ -> geranylgeranyl bacteriopheophytin a + 3 NADPH + 3 H+; Rhodospirillum rubrum, Cereibacter sphaeroides [Addlesee 2002]
- geranylgeranyl-bacteriochlorophyll a + 3 NADPH + 3 H+ -> phytyl-bacteriochlorophyll a + 3 NADP+ (the enzyme is involved in phythylation of bacteriochlorophyll a); Cereibacter sphaeroides [Addlesee 1999]

Substrates and products:
- no activity with bacteriochlorophyll a; Rhodospirillum rubrum [Addlesee 2002]
- no activity with geranylgeranyl-bacteriopheophytin a; Rhodospirillum rubrum [Addlesee 2002]
- bacteriochlorophyll a + 3 NADP+ -> geranylgeranyl bacteriochlorophyllide a + 3 NADPH + 3 H+ (activity assay is performed in the dark); Cereibacter sphaeroides [Addlesee 1999]
- bacteriochlorophyll a + 3 NADP+ -> geranylgeranyl bacteriochlorophyllide a + 3 NADPH + 3 H+ (three reductive steps, overview); Rhodobacter capsulatus, Rhodobacter capsulatus SB1003 [Bollivar 1994]
- geranylgeranyl-bacteriochlorophyll a + 3 NADPH + 3 H+ -> phytyl-bacteriochlorophyll a + 3 NADP+; Cereibacter sphaeroides, Rhodospirillum rubrum [Addlesee 1999, Addlesee 2002]
- geranylgeranyl-bacteriopheophytin a + NADPH + H+ -> phytyl-bacteriopheophytin a + NADP+; Cereibacter sphaeroides [Addlesee 2002]

Cofactors:
- NADP+; Cereibacter sphaeroides, Rhodospirillum rubrum, Rhodobacter capsulatus, Synechocystis sp., Chlorobaculum tepidum [Addlesee 1999, Addlesee 2002, Bollivar 1994, Addlesee 1996, Harada 2008]
- NADPH; Cereibacter sphaeroides, Rhodospirillum rubrum [Addlesee 1999, Addlesee 2002]

KM:
- steady-state kinetics; Chlorobaculum tepidum [Harada 2008]

Function:
- malfunction (a mutant in orf391 synthesizes bacteriochlorophyll a that is esterified with geranylgeraniol rather than the normal phytol. Strains that accumulate geranylgeraniol-esterified bacteriochlorophyll a exhibit reduced photosynthetic growth capability compared to that observed with the parent strain which synthesizes bacteriochlorophyll a that is esterified with phytol. But synthesis of geranylgeranyl bacteriochlorophyllide a does not per se impair function of the reaction center complex nor energy transfer from the light harvesting complex); Rhodobacter capsulatus [Bollivar 1994]
- malfunction (a transposon mutant of gene bchP encoding geranylgeranyl-bacteriochlorophyll reductase possesses a structurally modified photosystem assembled with bacteriochlorophyll esterified with geranylgeraniol, rather than with phytol); Cereibacter sphaeroides [Addlesee 1999]
- malfunction (the CT2256-deleted mutant shows accumulation of chlorophyllous pigments esterified with the geranylgeranyl group and photosynthetic competence, phenotype, overview); Chlorobaculum tepidum [Harada 2008]
- malfunction (the bchP mutant T6G5 of purple photosynthetic bacterium Rhodobacter sphaeroides is blocked in the terminal hydrogenation steps of bacteriochlorophyll a biosynthesis. The mutant possesses only bacteriochlorophyll esterified with geranylgeraniol and has a reduced cellular level of the light-harvesting LH2 complex); Cereibacter sphaeroides [Addlesee 1996]
- malfunction (the enzyme only catalyzes the reduction of the isoprenoid moiety of bacteriopheophytin. It might be a naturally occurring bchP mutant with an insertion mutation that may have been the initial cause of a partial loss of function); Rhodospirillum rubrum [Addlesee 2002]
- metabolism (esterification of bacteriochlorophyllide a initially involves the addition of a geranylgeraniol group followed by sequential reduction of the geranylgeraniol moiety tophytol which is the end product of the pathway. Synthesis of geranylgeraniol-esterified bacteriochlorophyll does not affect the energy transfer rate from light harvesting to reaction center complexes nor the electron transfer function as measured by the yield of electron transfer to the primary and secondary quinones, the charge recombination rate from the quinones, and the rate of cytochrome c2 oxidation. Pathway for synthesis of bacteriochlorophyll from bacteriochlorophyllide, overview); Rhodobacter capsulatus [Bollivar 1994]
- metabolism (requirement of Rhodospirillum rubrum for phytylated bacteriopheophytin, a potential link between the absence of light-harvesting complex 2 and of phytylated bacteriochlorophyll from the wild-type bacterium. In addition to bacteriochlorophyll, the reaction center of purple bacteria contains two bacteriopheophytin molecules, one of which is the first clearly resolved acceptor of electrons, following electron transfer from the bacteriochlorophyll dimer. Proposed pathway for reduction of geranylgeranyl bacteriopheophytin a in Rhodospirillum rubrum, reduction proceeds via dihydro-GG-esterified and tetrahydro-GG-esterified intermediates to the final product, phytylated bacteriopheophytin); Rhodospirillum rubrum [Addlesee 2002]
- metabolism (the enzyme catalyzes the stepwise hydrogenation of geranylgeraniol to phytol during bacteriochlorophyll a biosynthesis); Synechocystis sp. [Addlesee 1996]
- metabolism (the enzyme catalyzes the stepwise hydrogenation of geranylgeraniol to phytol during bacteriochlorophyll a biosynthesis, pathway for the phytylation of bacteriochlorophyll a, overview); Cereibacter sphaeroides [Addlesee 1999]
- physiological function (the bacteriochlorophyll of the purple photosynthetic bacterium Rhodobacter sphaeroides is esterified with phytol. The presence of this alcohol moiety is essential for the correct assembly of the photosynthetic apparatus. The enzyme is essential and responsible for the reduction of the alcohol moiety of (bacterio)chlorophyll to phytol); Cereibacter sphaeroides [Addlesee 1999]
- physiological function (the enzyme catalyzes the stepwise hydrogenation of geranylgeraniol to phytol during bacteriochlorophyll a biosynthesis); Synechocystis sp. [Addlesee 1996]
- physiological function (the enzyme is involved esterification of bacteriochlorophyll a with DELTA2,6-phytadienol and phytol, respectively, which is produced by reduction of the geranylgeranyl group at the C-17 propionate residue); Chlorobaculum tepidum [Harada 2008]
- physiological function (the enzyme is responsible for the reduction of the isoprenoid moiety of bacteriochlorophyll (Bchl) from geranylgeraniol (GG) to phytol, it also catalyzes the reduction of the isoprenoid moiety of bacteriopheophytin); Cereibacter sphaeroides [Addlesee 2002]

Variants:
- a transposon mutant of gene bchP encoding geranylgeranyl-bacteriochlorophyll reductase possesses a structurally modified photosystem assembled with bacteriochlorophyll esterified with geranylgeraniol, rather than with phytol; Cereibacter sphaeroides [Addlesee 1999]
- construction of a a hybrid gene consisting of the 5'half of Rhodospirillum rubrum bchP and the 3' half of Rhodobacter sphaeroides bchP, with the fragments fused as for bchPDELTAx, possesses neither geranylgeranyl-bacteriopheophytin reductase nor geranylgeranyl-bacteriochlorophyll a reductase activity. When complenmentation of the mutant is attempted with a similar fusion between the 5' half of Rhodobacter sphaeroides bchP and the 3' half of Rhodospirillum rubrum bchP, expressed in plasmid pSK1bchPS/PR, not only is BpheaP biosynthesis restored, but approximately 10% of the Bchl present is found to be esterified with dihydro-GG. Complete restoration of both BchlaP and BpheaP synthesis is achieved by using the positive control plasmid, pSK1bchPS/PS, in which the two relevant Rhodobacter sphaeroides bchP fragments are reunited; Cereibacter sphaeroides [Addlesee 2002]
- construction of a chromosomal KmR insertion mutation of gene bchP performed by GTA-mediated homologous recombination; Rhodobacter capsulatus [Bollivar 1994]
- construction of a hybrid gene consisting of the 5' half of Rhodospirillum rubrum bchP and the 3' half of Rhodobacter sphaeroides bchP, with the fragments fused as for bchPDELTAx, possesses neither geranylgeranyl-bacteriopheophytin reductase nor geranylgeranyl-bacteriochlorophyll a reductase activity. When complenmentation of the mutant is attempted with a similar fusion between the 5' half of Rhodobacter sphaeroides bchP and the 3' half of Rhodospirillum rubrum bchP, expressed in plasmid pSK1bchPS/PR, not only is BpheaP biosynthesis restored, but approximately 10% of the Bchl present is found to be esterified with dihydro-GG. Complete restoration of both BchlaP and BpheaP synthesis is achieved by using the positive control plasmid, pSK1bchPS/PS, in which the two relevant Rhodobacter sphaeroides bchP fragments are reunited; Rhodospirillum rubrum [Addlesee 2002]
- generation of a gene CT2256 deletion mutant, which almost shows no apparent phenotype compared to the wild-type. The purple bacterium Rhodobacter capsulatus mutant strain DB391 defective in the bchP gene is partially complemented with the CT2256 gene, bacteriochlorophyllide a is synthesized in the mutant in addition to accumulating other intermediates, phenotype, overview; Chlorobaculum tepidum [Harada 2008]
- the bchP mutant T6G5 of purple photosynthetic bacterium Rhodobacter sphaeroides is blocked in the terminal hydrogenation steps of bacteriochlorophyll a biosynthesis. The mutant possesses only bacteriochlorophyll esterified with geranylgeraniol and has a reduced cellular level of the light-harvesting LH2 complex. Upon heterologous expression of the Synechocystis bchP homologue encoded by gene chlP, not only are hydrogenated forms of geranylgeranyl bacteriochlorophyllide a (bchlaGG) detectable, but the level of LH2 is increased, phenotype, overview; Cereibacter sphaeroides [Addlesee 1996]

Subunits:
- x * 44869, sequence calculation; Synechocystis sp. [Addlesee 1996]

Molecular weight:
- 44869 Da (x * 44869, sequence calculation); Synechocystis sp. [Addlesee 1996]

pH optimum:
- 8 (assay at); Cereibacter sphaeroides, Chlorobaculum tepidum [Addlesee 1999, Harada 2008]

Temperature optimum:
- 30 °C (assay at); Cereibacter sphaeroides [Addlesee 1999]

Cloning:
- expression in Escherichia coli; Cereibacter sphaeroides [Addlesee 1999]
- gene bchP, DNA and amino acid sequence determination and analysis, sequence comparison; Rhodospirillum rubrum [Addlesee 2002]
- gene bchP, DNA and amino acid sequence determination and analysis, sequence comparisons, recombinant expression of His-tagged enzyme in Escherichia coli strain BL21(DE3)pLysS. The recombinant enzyme complements the bchP insertion mutant T6G5; Cereibacter sphaeroides [Addlesee 1999]
- gene bchP, recombinant expression in Escherichia coli and in the plasmid-mobilizing Rhodobacter capsulatus strain TecS; Rhodobacter capsulatus [Bollivar 1994]
- gene bchP, sequence comparison with gene chlP from Synechocystis sp. strain PCC 6803; Cereibacter sphaeroides [Addlesee 1996]
- gene chfP, DNA and amino acid sequence determination and analysis, the enzyme partially complements a bchP mutant T6G5 of purple photosynthetic bacterium Rhodobacter sphaeroides, which is blocked in the terminal hydrogenation steps of bacteriochlorophyll a biosynthesis. The mutant possesses only bacteriochlorophyll esterified with geranylgeraniol and has a reduced cellular level of the light-harvesting LH2 complex. Upon heterologous expression of the Synechocystis bchP homologue, not only are hydrogenated forms of geranylgeranyl bacteriochlorophyllide a (bchlaGG) detectable, but the level of LH2 is increased, sequence comparison with gene chP from Rhodobacter sphaeroides strain NCIB 8253; Synechocystis sp. [Addlesee 1996]
- gene CT2256, recombinant expression in Rhodobacter capsulatus mutant strain DB391 defective in the bchP gene and partial complementation; Chlorobaculum tepidum [Harada 2008]

Names used:
- BchP; Cereibacter sphaeroides, Rhodospirillum rubrum [Addlesee 1999, Addlesee 2002]
- geranylgeranyl-bacteriochlorophyll reductase; Cereibacter sphaeroides [Addlesee 1999]
- geranylgeranyl-bacteriopheophytin reductase; Rhodospirillum rubrum, Cereibacter sphaeroides [Addlesee 2002]
- GG-Bphe reductase; Rhodospirillum rubrum, Cereibacter sphaeroides [Addlesee 2002]

References:
[Addlesee 1999] Addlesee, H.A.; Hunter, C.N. Physical mapping and functional assignment of the geranylgeranyl-bacteriochlorophyll reductase gene, bchP, of Rhodobacter sphaeroides (1999), J. Bacteriol., 181, 7248-7255.
[Addlesee 2002] Addlesee, H.A.; Hunter, C.N. Rhodospirillum rubrum possesses a variant of the bchP gene, encoding geranylgeranyl-bacteriopheophytin reductase (2002), J. Bacteriol., 184, 1578-1586.
[Bollivar 1994] Bollivar, D. Molecular genetic analysis of terminal steps in bacteriochlorophyll a biosynthesis: characterization of a Rhodobacter capsulatus strain that synthesizes geranylgeraniol-esterified bacteriochlorophyll a (1994), Biochemistry, 33, 12763-12768.
[Addlesee 1996] Addlesee, H.A.; Gibson, L.C.; Jensen, P.E.; Hunter, C.N. Cloning, sequencing and functional assignment of the chlorophyll biosynthesis gene, chlP, of Synechocystis sp. PCC 6803 (1996), FEBS Lett., 389, 126-130.
[Harada 2008] Harada, J.; Miyago, S.; Mizoguchi, T.; Azai, C.; Inoue, K.; Tamiaki, H.; Oh-oka, H. Accumulation of chlorophyllous pigments esterified with the geranylgeranyl group and photosynthetic competence in the CT2256-deleted mutant of the green sulfur bacterium Chlorobium tepidum (2008), Photochem. Photobiol. Sci., 7, 1179-1187.